Pathway figure: Roles of Wnt/Beta-catenin signaling during vertebrate heart development
Paper: Wnt/β-catenin signaling in heart regeneration. Gunes Ozhan, et al. Cell Regen (Lond). 2015;4(1):3. PMC4495933, F2
Text mining of the figure suggests these Homo sapiens genes: MESP1, DKK1, CTNNB1
Text mining of the figure suggests these Mus musculus genes: Mesp1, Dkk1, Ctnnb1

Caption: Roles of Wnt/β-catenin signaling during vertebrate heart development. Wnt/β-catenin signaling is required for heart development in a biphasic manner: while the activation of the pathway promotes mesoderm specification in early phases of hESC differentiation, it hampers CM differentiation at later stages. This late-stage suppression can act through the cardiac differentiation inducer Mesp1, which activates the Wnt inhibitor Dkk1. Wnt/β-catenin signaling can also regulate CM proliferation through Gsk3 by regulating β-catenin activity
